Organism: Homo sapiens

Subunits
G1/S-specific cyclin-D3 (CCND3, UniProt P30281). Regulatory component of the cyclin D3-CDK4 (DC) complex that phosphorylates and inhibits members of the retinoblastoma (RB) protein family including RB1 and regulates the cell-cycle during G(1)/S transition. Phosphorylation of RB1 allows dissociation of the transcription factor E2F from the RB/E2F complex and the subsequent transcription of E2F target genes which are responsible for the progression through the G(1) phase. Hypophosphorylates RB1 in early G(1) phase. Cyclin D-CDK4 complexes are major integrators of various mitogenenic and antimitogenic signals. Also substrate for SMAD3, phosphorylating SMAD3 in a cell-cycle-dependent manner and repressing its transcriptional activity. Component of the ternary complex, cyclin D3/CDK4/CDKN1B, required for nuclear translocation and activity of the cyclin D-CDK4 complex.
Cyclin-dependent kinase 4 (CDK4, UniProt P11802), EC 2.7.11.22. Ser/Thr-kinase component of cyclin D-CDK4 (DC) complexes that phosphorylate and inhibit members of the retinoblastoma (RB) protein family including RB1 and regulate the cell-cycle during G(1)/S transition. Phosphorylation of RB1 allows dissociation of the transcription factor E2F from the RB/E2F complexes and the subsequent transcription of E2F target genes which are responsible for the progression through the G(1) phase. Hypophosphorylates RB1 in early G(1) phase. Cyclin D-CDK4 complexes are major integrators of various mitogenenic and antimitogenic signals. Also phosphorylates SMAD3 in a cell-cycle-dependent manner and represses its transcriptional activity. Component of the ternary complex, cyclin D/CDK4/CDKN1B, required for nuclear translocation and activity of the cyclin D-CDK4 complex.

Enzyme or complex: CCND3-CDK4 complex